Pathologic Alpha-synuclein signaling
Parkinson's Disease Shares the Lysosome with Gaucher's Disease. Ted M. Dawson, et al. Sci Transl Med. ;3(91):91ps28-91ps28. PMC4449726, F1

Pathologic α-synuclein signaling. Homeostatic mechanisms regulate the expression of α-synuclein (α-syn) through two pathways for degradation of excess or defective protein, the ubiquitin proteosome system and the autophagic system. Under normal conditions α-synuclein is degraded by the proteosome, chaperone mediated autophagy (CMA) or microautophagy. Mutations in α-synuclein or modifications from mitochondrial stress, reactive oxygen species (ROS) or nitrosative stress from nitric oxide (NO) trigger α-synuclein to oligomerize and fibrillize, which can cause the proteosome and CMA to become dysfunctional thereby forcing the microautophagic and macroautophagic pathway to be the major default mechanism for α-synuclein clearance. α-Synuclein fibrils can be engulfed in an autophagosome and targeted to the lysosome. In their recent paper in Cell Mazzuli et al. add a new twist to the understanding of α-synuclein pathology. They show that increased α-synuclein results in retention of glucocerebrosidase (GBA) in the endoplasmic reticulum initiating a feed forward cycle of increased α-synuclein expression and GBA retention. Mutations in GBA (GC Mutations) result in a decreased activity of GBA in lysosomes resulting in an increase in the GBA substrate, glucosylceramide (GlcCer) promotes the stabilization of soluble α-synuclein oligomers, which fuels the feed forward mechanism. Although this initially delays fibril formation, when fibrils form there is a 2-3 fold increase in expression. Excess α-synuclein fibrils may lead to lysosomal dysfunction, the release of lysosomal proteases, and ultimately neuronal cell death and neurodegeneration.

Automatic matches of the figure's words to Homo sapiens gene names (unchecked): GBA1, GBA1LP, GC, APEH, ERVK-8, ERVK-10, ERVK-9, ERVK-21, ERVK-18, ERVK-25, ERVK-24, ERVK-19
